Organism: Homo sapiens
Source: DisGeNet, disease

Members (3):
ERMARD, FLNA, NEDD4L

Category: Periventricular Heterotopia, X-Linked